27 reactions in ModelSEED biochemistry, ordered through shared intermediates.

1. UDP-glucose 4-epimerase (rxn00214): UDP-glucose <=> UDP-galactose. EC 5.1.3.2; dG'0 -0.7 +/- 0.0 kcal/mol (openTECR)
2. UDP-D-galactopyranose furanomutase (rxn00358): UDP-galactose <=> UDP-D-galacto-1,4-furanose. EC 5.4.99.9; dG'0 2.8 +/- 0.5 kcal/mol (eQuilibrator)
3. RXN-11072.c (rxn21373): UDP-D-galacto-1,4-furanose + Rha-GlcNAc-P-P-C50 <=> UDP + H+ + beta-D-Galf-Rha-GlcNAc-P-P-C50. EC 2.4.1.-; dG'0 -2.1 +/- 0.5 kcal/mol (eQuilibrator)
4. RXN-11075.c (rxn21375): UDP-D-galacto-1,4-furanose + beta-D-Galf-Rha-GlcNAc-P-P-C50 <=> UDP + H+ + beta-D-Galf-(1->5)-beta-D-Galf-Rha-GlcNAc-P-P-C50. EC 2.4.1.-; dG'0 -2.6 +/- 0.5 kcal/mol (eQuilibrator)
5. unnamed reaction (rxn46297): 28 UDP-D-galacto-1,4-furanose + beta-D-Galf-(1->5)-beta-D-Galf-Rha-GlcNAc-P-P-C50 <=> 28 UDP + 28 H+ + (Galf)30-Rha-GlcNAc-P-P-C50. EC 2.4.1.288
6. RXN-11091.c (rxn21393): 3 decaprenylphosphoryl-beta-D-arabinofuranose + (Galf)30-Rha-GlcNAc-P-P-C50 => 6 H+ + 3 Decaprenol phosphate + (Araf)3(Galf)30-Rha-GlcNAc-P-P-C50
7. RXN-11078.c (rxn21378): H+ + PRPP + Decaprenol phosphate <=> PPi + decaprenylphosphoryl-beta-D-5-phosphoribose. EC 2.4.2.-, 2.4.2.45
8. RXN-11079.c (rxn21380): H2O + decaprenylphosphoryl-beta-D-5-phosphoribose => Phosphate + DPR. dG'0 -3.3 +/- 1.5 kcal/mol (dGPredictor)
9. RXN-11080.c (rxn21381): DPR + NAD-P-OR-NOP <=> H+ + DPX + NADH-P-OR-NOP
10. RXN-11081.c (rxn21384): H+ + DPX + NADH-P-OR-NOP <=> decaprenylphosphoryl-beta-D-arabinofuranose + NAD-P-OR-NOP
11. RXN-11082.c (rxn21387): 51 decaprenylphosphoryl-beta-D-arabinofuranose + (Araf)3(Galf)30-Rha-GlcNAc-P-P-C50 <=> 51 H+ + 51 Decaprenol phosphate + mycobacterial arabinogalactan containing linear arabinofuran
12. RXN-11092.c (rxn21394): 3 Decaprenol phosphate + (Araf)64(Galf)30-Rha-GlcNAc-P-P-C50 => 3 decaprenylphosphoryl-beta-D-arabinofuranose + mycobacterial arabinogalactan containing linear arabinofuran. EC 2.4.2.47
13. RXN-11094.c (rxn21397): 31 decaprenylphosphoryl-beta-D-arabinofuranose + (Araf)64(Galf)30-Rha-GlcNAc-P-P-C50 <=> 31 Decaprenol phosphate + mycobacterial arabinogalactan containing extended alpha(1->3) arabinofuran linkages
14. RXN-11093.c (rxn21396): 6 Decaprenol phosphate + (Araf)70(Galf)30-Rha-GlcNAc-P-P-C50 => 6 decaprenylphosphoryl-beta-D-arabinofuranose + mycobacterial arabinogalactan containing extended alpha(1->3) arabinofuran linkages
15. unnamed reaction (rxn48553): 3 decaprenylphosphoryl-beta-D-arabinofuranose + Acceptor + (Galf)30-Rha-GlcNAc-P-P-C50 <=> 4 H+ + 3 Decaprenol phosphate + (Araf)3(Galf)30-Rha-GlcNAc-P-P-C50 + Donor-H2. EC 2.4.2.46
16. RXN-6380.c (rxn24150): UDP-N-acetylglucosamine + Decaprenol phosphate <=> UMP + GlcNAc-PP-C50. EC 2.4.1.-, 2.7.8.35
17. RXN-11070.c (rxn21371): dTDP-rhamnose + GlcNAc-PP-C50 <=> H+ + dTDP + Rha-GlcNAc-P-P-C50. EC 2.4.1.-, 2.4.1.289; dG'0 -4.0 +/- 0.7 kcal/mol (eQuilibrator)
18. RXN-11077.c (rxn21376): UDP + 1-6-Galactofuran => UDP-D-galacto-1,4-furanose + 1-5-Galactofuran. EC 2.4.1.-
19. unnamed reaction (rxn40946): UDP-D-galactopyranose <=> UDP-D-galacto-1,4-furanose. EC 5.4.99.9; dG'0 2.2 +/- 0.2 kcal/mol (eQuilibrator)
20. trehalose-mono-mycolate O-mycolyltransferase (rxn26572): Mycobacterial-Arabinogalactans + CPD1G-1344 <=> TRHL + MAPc. EC 2.3.1.-
21. UDP-glucose epimerase (rxn27412): UDP-GLUCOSE <=> UDP-galactose. EC 5.1.3.2; dG'0 -0.7 +/- 0.0 kcal/mol (openTECR)
22. unnamed reaction (rxn45945): UDP-glucose <=> UDP-D-galactopyranose. EC 5.1.3.2; dG'0 -0.7 +/- 0.0 kcal/mol (openTECR)
23. RXN-11080.c.metaexp.NADP_NADPH (rxn37037): NADP + DPR <=> NADPH + H+ + DPX. dG'0 2.2 +/- 0.4 kcal/mol (eQuilibrator)
24. RXN-11081.c.metaexp.NADP_NADPH (rxn37039): NADPH + H+ + DPX <=> NADP + decaprenylphosphoryl-beta-D-arabinofuranose. dG'0 -2.2 +/- 0.4 kcal/mol (eQuilibrator)
25. RXN-11081.c.metaexp.NAD_NADH (rxn37040): NADH + H+ + DPX <=> NAD + decaprenylphosphoryl-beta-D-arabinofuranose. EC 1.1.1.333; dG'0 -2.2 +/- 0.4 kcal/mol (eQuilibrator)
26. RXN-11080.c.metaexp.NAD_NADH (rxn37038): NAD + DPR <=> NADH + H+ + DPX. dG'0 2.2 +/- 0.4 kcal/mol (eQuilibrator)
27. trans,octacis-decaprenylphospho-beta-D-ribofuranose:FAD 2-oxidoreductase (rxn40012): FAD + DPR <=> FADH2 + DPX. EC 1.1.98.3

The MetaCyc pathway above is mycolyl-arabinogalactan-peptidoglycan complex biosynthesis.
Classes: Cell Wall Biosynthesis; Cell Structure Biosynthesis
Contained in: superpathway of mycolyl-arabinogalactan-peptidoglycan complex biosynthesis
Contains: UDP-α-D-galactofuranose biosynthesis; UDP-α-D-galactose biosynthesis